ALDH1A3, aldehyde dehydrogenase 1 family, member A3 (Macaca mulatta)
============================================================

Lipid-related gene in the LIPID MAPS Proteome Database (LMP013766). Gene ID 694231. UniProt F7H3Z0.

Alternate names: aldehyde dehydrogenase family 1 member A3;
Map Location: chromosome:7
Similarity: Belongs to the aldehyde dehydrogenase family.
KEGG pathways: Chemical carcinogenesis; Drug metabolism - cytochrome P450; Glycolysis / Gluconeogenesis; Histidine metabolism; Metabolic pathways; Metabolism of xenobiotics by cytochrome P450; Phenylalanine metabolism; Tyrosine metabolism; beta-Alanine metabolism
GO function: aldehyde dehydrogenase (NAD) activity (IEA); aldehyde dehydrogenase [NAD(P)+] activity (IEA); thyroid hormone binding (IEA); NAD+ binding (IEA)
GO process: face development (IEA); inner ear morphogenesis (IEA); locomotory behavior (IEA); neuromuscular process controlling balance (IEA); nucleus accumbens development (IEA); olfactory pit development (IEA); optic cup morphogenesis involved in camera-type eye development (IEA); positive regulation of apoptotic process (IEA); retinal metabolic process (IEA); retinoic acid biosynthetic process (IEA); righting reflex (IEA)
GO component: cytoplasm (IEA)
Domains: Aldehyde dehydrogenase N-terminal domain; Aldehyde dehydrogenase domain; Aldehyde dehydrogenase, C-terminal; Aldehyde dehydrogenase, cysteine active site; Aldehyde dehydrogenase, glutamic acid active site; Aldehyde/histidinol dehydrogenase